TCIM: pathway-derived functional interactions
Reactome functional interaction network. Organism: Homo sapiens.

TCIM is acted on by [expression control] EP300, NR3C1.